MNXR130148: streptopain

Reaction: AG-3-nitrotyrosine (MNXM162303) + 2-Aminobenzoyl-EIK (MNXM164107) = 2-Aminobenzoyl-EIKAG-3-nitrotyrosine (MNXM165709) + H2O (WATER)
Not balanced or not checked.
Compounds:
- AG-3-nitrotyrosine (MNXM162303; sabiorkM:26027)
- 2-Aminobenzoyl-EIK (MNXM164107; sabiorkM:26035)
- 2-Aminobenzoyl-EIKAG-3-nitrotyrosine (MNXM165709; sabiorkM:26064)
- H2O (WATER; mnx:WATER), H2O, charge 0, SMILES [H]O[H]
EC numbers: 3.4.22.10 (streptopain)

The same reaction in each source database:
- SABIO-RK 10911: H2O + 2-Aminobenzoyl-EIKAG-3-nitrotyrosine = AG-3-nitrotyrosine + 2-Aminobenzoyl-EIK
